Pathway figure: Autophagy in response to the Zearalenone–induced G2/M cell cycle arrest
Paper: The Effects of Autophagy and PI3K/AKT/m-TOR Signaling Pathway on the Cell-Cycle Arrest of Rats Primary Sertoli Cells Induced by Zearalenone. Bing-jie Wang, et al. Toxins (Basel). 2018 Oct;10(10):398. PMC6215106, Figure 7
Text mining of the figure suggests these Homo sapiens genes: MTOR, CDC25B, CCNB1

Caption: Schematic showing the protective role of autophagy in response to the ZEA–induced G2/M cell cycle arrest of SCs.
